iPC815: siderophore biosynthesis
Organism: Yersinia pestis CO92
1 reaction and 1 gene.

1. Salicylate synthase (SALSYN), EC 4.2.99.21
   Isochorismate -> Pyruvate + Salicylate  (cytosol)
   Genes: ybtS [YPO1916]
   Rhea 27875, 27876; KEGG R06602; MetaNetX MNXR104269